A drug

[Properties]
* Formula: C17H21N5O5
* Exact mass: 375.1543
* Mol weight: 375.38

[Efficacy]
* Cardiotonic

[Class]
* Cardiovascular agent
* DG01703  Cardiotonic
* DG01699  Catecholamine cardiotonic
* DG01610  Xanthine-type cardiotonics
* Respiratory system agent
* DG01616  Xanthine derivative
* DG01610  Xanthine-type cardiotonics

The drug described above: Theodrenaline (INN)
KEGG drug D07155

[Classification]
* Anatomical Therapeutic Chemical (ATC) classification > C CARDIOVASCULAR SYSTEM > C01 CARDIAC THERAPY > C01C CARDIAC STIMULANTS EXCL. CARDIAC GLYCOSIDES > C01CA Adrenergic and dopaminergic agents > C01CA23 Theodrenaline
* Drug groups > Cardiovascular agent > DG01703  Cardiotonic > DG01699  Catecholamine cardiotonic
* Drug groups > Cardiovascular agent > DG01703  Cardiotonic > DG01610  Xanthine-type cardiotonics
* Drug groups > Respiratory system agent > DG01616  Xanthine derivative > DG01610  Xanthine-type cardiotonics

[Comment]
* ATC code: C01CA23

[Cross-references]
* CAS: 13460-98-5
* PubChem: 51091494
* LigandBox: D07155
* J-GLOBAL: J8.116G
